Curated chemical-gene interactions, Comparative Toxicogenomics Database (part 7 of 20)
Organism: Mus musculus

- [Air Pollutants results in increased abundance of [Ozone co-treated with the compound]] which results in increased expression of ERICH2 mRNA (PMID 34911549)
- [Air Pollutants results in increased abundance of [Ozone co-treated with the compound]] which results in decreased expression of ERICH3 mRNA (PMID 34911549)
- [Air Pollutants results in increased abundance of the compound] which results in increased expression of ERLIN1 mRNA (PMID 34911549)
- [Air Pollutants results in increased abundance of [Ozone co-treated with the compound]] which results in increased expression of ERLN mRNA (PMID 34911549)
- [Air Pollutants results in increased abundance of [Ozone co-treated with the compound]] which results in decreased expression of ERRFI1 mRNA (PMID 34911549)
- [Air Pollutants results in increased abundance of [Ozone co-treated with the compound]] which results in decreased expression of ESAM mRNA (PMID 34911549)
- [Air Pollutants results in increased abundance of [Ozone co-treated with the compound]] which results in increased expression of ESCO2 mRNA (PMID 34911549)
- [Air Pollutants results in increased abundance of [Ozone co-treated with the compound]] which results in increased expression of ESD mRNA (PMID 34911549)
- [Air Pollutants results in increased abundance of [Ozone co-treated with the compound]] which results in decreased expression of ESM1 mRNA (PMID 34911549)
- [Air Pollutants results in increased abundance of [Ozone co-treated with the compound]] which results in decreased expression of ESR1 mRNA (PMID 34911549)
- [Air Pollutants results in increased abundance of [Ozone co-treated with the compound]] which results in increased expression of ESRP1 mRNA (PMID 34911549)
- [Air Pollutants results in increased abundance of [Ozone co-treated with the compound]] which results in decreased expression of ETS1 mRNA (PMID 34911549)
- [Air Pollutants results in increased abundance of [Ozone co-treated with the compound]] which results in decreased expression of ETS2 mRNA (PMID 34911549)
- [Air Pollutants results in increased abundance of [Ozone co-treated with the compound]] which results in increased expression of ETV4 mRNA (PMID 34911549)
- [Air Pollutants results in increased abundance of [Ozone co-treated with the compound]] which results in increased expression of EVA1A mRNA (PMID 34911549)
- [the compound results in increased abundance of Particulate Matter] which results in decreased expression of EVA1A mRNA (PMID 37981204)
- [Air Pollutants results in increased abundance of [Ozone co-treated with the compound]] which results in decreased expression of EVI2 mRNA (PMID 34911549)
- [Air Pollutants results in increased abundance of the compound] which results in increased expression of EVI2B mRNA (PMID 34911549)
- [Air Pollutants results in increased abundance of [Ozone co-treated with the compound]] which results in decreased expression of EVL mRNA (PMID 34911549)
- [Air Pollutants results in increased abundance of [Ozone co-treated with the compound]] which results in increased expression of EXO1 mRNA (PMID 34911549)
- [Air Pollutants results in increased abundance of [Ozone co-treated with the compound]] which results in increased expression of EXOSC2 mRNA (PMID 34911549)
- [Air Pollutants results in increased abundance of [Ozone co-treated with the compound]] which results in decreased expression of EXTL3 mRNA (PMID 34911549)
- [Air Pollutants results in increased abundance of [Ozone co-treated with the compound]] which results in decreased expression of EZH1 mRNA (PMID 34911549)
- [Air Pollutants results in increased abundance of [Ozone co-treated with the compound]] which results in increased expression of EZH2 mRNA (PMID 34911549)
- [Air Pollutants results in increased abundance of [Ozone co-treated with the compound]] which results in increased expression of F10 mRNA (PMID 34911549)
- [Air Pollutants results in increased abundance of the compound] which results in increased expression of F10 mRNA (PMID 34911549)
- [Air Pollutants results in increased abundance of [Ozone co-treated with the compound]] which results in decreased expression of F13A1 mRNA (PMID 34911549)
- [Air Pollutants results in increased abundance of the compound] which results in increased expression of F13A1 mRNA (PMID 34911549)
- [Air Pollutants results in increased abundance of [Ozone co-treated with the compound]] which results in decreased expression of F2R mRNA (PMID 34911549)
- [Air Pollutants results in increased abundance of [Ozone co-treated with the compound]] which results in increased expression of F3 mRNA (PMID 34911549)
- [Air Pollutants results in increased abundance of [Ozone co-treated with the compound]] which results in increased expression of F7 mRNA (PMID 34911549)
- [Air Pollutants results in increased abundance of [Ozone co-treated with the compound]] which results in decreased expression of FABP1 mRNA (PMID 34911549)
- [Air Pollutants results in increased abundance of [Ozone co-treated with the compound]] which results in decreased expression of FABP12 mRNA (PMID 34911549)
- [Air Pollutants results in increased abundance of [Ozone co-treated with the compound]] which results in decreased expression of FABP4 mRNA (PMID 34911549)
- [Air Pollutants results in increased abundance of [Ozone co-treated with the compound]] which results in decreased expression of FABP5 mRNA (PMID 34911549)
- [Air Pollutants results in increased abundance of [Ozone co-treated with the compound]] which results in decreased expression of FAM107A mRNA (PMID 34911549)
- [Air Pollutants results in increased abundance of [Ozone co-treated with the compound]] which results in increased expression of FAM110D mRNA (PMID 34911549)
- [Air Pollutants results in increased abundance of [Ozone co-treated with the compound]] which results in increased expression of FAM111A mRNA (PMID 34911549)
- [Air Pollutants results in increased abundance of the compound] which results in increased expression of FAM111A mRNA (PMID 34911549)
- [Air Pollutants results in increased abundance of the compound] which results in decreased expression of FAM117A mRNA (PMID 34911549)
- [Air Pollutants results in increased abundance of [Ozone co-treated with the compound]] which results in decreased expression of FAM117B mRNA (PMID 34911549)
- [Air Pollutants results in increased abundance of [Ozone co-treated with the compound]] which results in decreased expression of FAM124A mRNA (PMID 34911549)
- [Air Pollutants results in increased abundance of [Ozone co-treated with the compound]] which results in decreased expression of FAM124B mRNA (PMID 34911549)
- [Air Pollutants results in increased abundance of [Ozone co-treated with the compound]] which results in decreased expression of FAM13C mRNA (PMID 34911549)
- [Air Pollutants results in increased abundance of [Ozone co-treated with the compound]] which results in increased expression of FAM161A mRNA (PMID 34911549)
- [Air Pollutants results in increased abundance of [Ozone co-treated with the compound]] which results in decreased expression of FAM162B mRNA (PMID 34911549)
- [Air Pollutants results in increased abundance of [Ozone co-treated with the compound]] which results in decreased expression of FAM193B mRNA (PMID 34911549)
- [Air Pollutants results in increased abundance of [Ozone co-treated with the compound]] which results in increased expression of FAM216A mRNA (PMID 34911549)
- [Air Pollutants results in increased abundance of [Ozone co-treated with the compound]] which results in decreased expression of FAM216B mRNA (PMID 34911549)
- [Air Pollutants results in increased abundance of [Ozone co-treated with the compound]] which results in decreased expression of FAM219A mRNA (PMID 34911549)
- [Air Pollutants results in increased abundance of [Ozone co-treated with the compound]] which results in decreased expression of FAM220A mRNA (PMID 34911549)
- [Air Pollutants results in increased abundance of [Ozone co-treated with the compound]] which results in increased expression of FAM221B mRNA (PMID 34911549)
- [Air Pollutants results in increased abundance of [Ozone co-treated with the compound]] which results in increased expression of FAM229B mRNA (PMID 34911549)
- [Air Pollutants results in increased abundance of [Ozone co-treated with the compound]] which results in increased expression of FAM25C mRNA (PMID 34911549)
- [Air Pollutants results in increased abundance of [Ozone co-treated with the compound]] which results in increased expression of FAM3D mRNA (PMID 34911549)
- [Air Pollutants results in increased abundance of [Ozone co-treated with the compound]] which results in decreased expression of FAM43A mRNA (PMID 34911549)
- [Air Pollutants results in increased abundance of [Ozone co-treated with the compound]] which results in decreased expression of FAM78A mRNA (PMID 34911549)
- [Air Pollutants results in increased abundance of [Ozone co-treated with the compound]] which results in increased expression of FAM83A mRNA (PMID 34911549)
- [Air Pollutants results in increased abundance of [Ozone co-treated with the compound]] which results in increased expression of FAM83D mRNA (PMID 34911549)
- [Air Pollutants results in increased abundance of [Ozone co-treated with the compound]] which results in increased expression of FAM83G mRNA (PMID 34911549)
- [Air Pollutants results in increased abundance of [Ozone co-treated with the compound]] which results in increased expression of FAM98B mRNA (PMID 34911549)
- [Air Pollutants results in increased abundance of [Ozone co-treated with the compound]] which results in decreased expression of FANCC mRNA (PMID 34911549)
- [Air Pollutants results in increased abundance of the compound] which results in decreased expression of FANCC mRNA (PMID 34911549)
- [Air Pollutants results in increased abundance of [Ozone co-treated with the compound]] which results in increased expression of FANCD2 mRNA (PMID 34911549)
- [Air Pollutants results in increased abundance of [Ozone co-treated with the compound]] which results in increased expression of FANCI mRNA (PMID 34911549)
- [Air Pollutants results in increased abundance of [Ozone co-treated with the compound]] which results in decreased expression of FAT4 mRNA (PMID 34911549)
- [Air Pollutants results in increased abundance of [Ozone co-treated with the compound]] which results in decreased expression of FBLN1 mRNA (PMID 34911549)
- [Air Pollutants results in increased abundance of [Ozone co-treated with the compound]] which results in increased expression of FBP2 mRNA (PMID 34911549)
- [Air Pollutants results in increased abundance of [Ozone co-treated with the compound]] which results in decreased expression of FBXL12 mRNA (PMID 34911549)
- [Air Pollutants results in increased abundance of [Ozone co-treated with the compound]] which results in decreased expression of FBXL7 mRNA (PMID 34911549)
- [Air Pollutants results in increased abundance of [Ozone co-treated with the compound]] which results in increased expression of FBXO2 mRNA (PMID 34911549)
- [Air Pollutants results in increased abundance of [Ozone co-treated with the compound]] which results in decreased expression of FBXO30 mRNA (PMID 34911549)
- [Air Pollutants results in increased abundance of [Ozone co-treated with the compound]] which results in decreased expression of FBXO31 mRNA (PMID 34911549)
- [Air Pollutants results in increased abundance of [Ozone co-treated with the compound]] which results in increased expression of FBXO36 mRNA (PMID 34911549)
- [Air Pollutants results in increased abundance of [Ozone co-treated with the compound]] which results in increased expression of FBXO43 mRNA (PMID 34911549)
- [Air Pollutants results in increased abundance of [Ozone co-treated with the compound]] which results in increased expression of FBXO5 mRNA (PMID 34911549)
- [Air Pollutants results in increased abundance of [Ozone co-treated with the compound]] which results in increased expression of FCAMR mRNA (PMID 34911549)
- [Air Pollutants results in increased abundance of [Ozone co-treated with the compound]] which results in increased expression of FCER1G mRNA (PMID 34911549)
- [Air Pollutants results in increased abundance of [Ozone co-treated with the compound]] which results in decreased expression of FCER2A mRNA (PMID 34911549)
- [Air Pollutants results in increased abundance of [Ozone co-treated with the compound]] which results in increased expression of FCGR1 mRNA (PMID 34911549)
- [Air Pollutants results in increased abundance of [Ozone co-treated with the compound]] which affects the expression of FCGR2B mRNA (PMID 34911549)
- [Air Pollutants results in increased abundance of [Ozone co-treated with the compound]] which results in increased expression of FCGR3 mRNA (PMID 34911549)
- [Air Pollutants results in increased abundance of the compound] which results in increased expression of FCGR3 mRNA (PMID 34911549)
- [Air Pollutants results in increased abundance of [Ozone co-treated with the compound]] which results in increased expression of FCGR4 mRNA (PMID 34911549)
- [Air Pollutants results in increased abundance of the compound] which results in increased expression of FCGR4 mRNA (PMID 34911549)
- [Air Pollutants results in increased abundance of [Ozone co-treated with the compound]] which results in decreased expression of FCGRT mRNA (PMID 34911549)
- [Air Pollutants results in increased abundance of [Ozone co-treated with the compound]] which results in decreased expression of FCMR mRNA (PMID 34911549)
- [Air Pollutants results in increased abundance of [Ozone co-treated with the compound]] which results in decreased expression of FCRL1 mRNA (PMID 34911549)
- [Air Pollutants results in increased abundance of [Ozone co-treated with the compound]] which affects the expression of FCRL2 mRNA (PMID 34911549)
- [Air Pollutants results in increased abundance of [Ozone co-treated with the compound]] which results in decreased expression of FCRLA mRNA (PMID 34911549)
- [Air Pollutants results in increased abundance of [Ozone co-treated with the compound]] which results in increased expression of FDFT1 mRNA (PMID 34911549)
- [Air Pollutants results in increased abundance of [Ozone co-treated with the compound]] which results in increased expression of FDX1 mRNA (PMID 34911549)
- [Air Pollutants results in increased abundance of [Ozone co-treated with the compound]] which results in decreased expression of FECH mRNA (PMID 34911549)
- [Air Pollutants results in increased abundance of the compound] which results in increased expression of FECH mRNA (PMID 34911549)
- [Air Pollutants results in increased abundance of [Ozone co-treated with the compound]] which results in increased expression of FEN1 mRNA (PMID 34911549)
- [Air Pollutants results in increased abundance of [Ozone co-treated with the compound]] which results in decreased expression of FERMT2 mRNA (PMID 34911549)
- [Air Pollutants results in increased abundance of [Ozone co-treated with the compound]] which results in decreased expression of FERMT3 mRNA (PMID 34911549)
- [Air Pollutants results in increased abundance of [Ozone co-treated with the compound]] which results in increased expression of FETUB mRNA (PMID 34911549)
- [Air Pollutants results in increased abundance of [Ozone co-treated with the compound]] which results in decreased expression of FFAR1 mRNA (PMID 34911549)
- [Air Pollutants results in increased abundance of [Ozone co-treated with the compound]] which results in increased expression of FFAR4 mRNA (PMID 34911549)
- [Air Pollutants results in increased abundance of [Ozone co-treated with the compound]] which results in increased expression of FGA mRNA (PMID 34911549)
- [Air Pollutants results in increased abundance of [Ozone co-treated with the compound]] which results in increased expression of FGD1 mRNA (PMID 34911549)
- [Air Pollutants results in increased abundance of [Ozone co-treated with the compound]] which results in decreased expression of FGD2 mRNA (PMID 34911549)
- [Air Pollutants results in increased abundance of the compound] which results in increased expression of FGD4 mRNA (PMID 34911549)
- [Air Pollutants results in increased abundance of [Ozone co-treated with the compound]] which results in decreased expression of FGD5 mRNA (PMID 34911549)
- [Air Pollutants results in increased abundance of [Ozone co-treated with the compound]] which results in decreased expression of FGF1 mRNA (PMID 34911549)
- [Air Pollutants results in increased abundance of [Ozone co-treated with the compound]] which results in decreased expression of FGF10 mRNA (PMID 34911549)
- [Air Pollutants results in increased abundance of [Ozone co-treated with the compound]] which results in increased expression of FGF13 mRNA (PMID 34911549)
- [Air Pollutants results in increased abundance of [Ozone co-treated with the compound]] which results in increased expression of FGFBP1 mRNA (PMID 34911549)
- [Air Pollutants results in increased abundance of [Ozone co-treated with the compound]] which results in decreased expression of FGFR1 mRNA (PMID 34911549)
- [Air Pollutants results in increased abundance of [Ozone co-treated with the compound]] which results in decreased expression of FGFR3 mRNA (PMID 34911549)
- [Air Pollutants results in increased abundance of the compound] which results in decreased expression of FGFR3 mRNA (PMID 34911549)
- [Air Pollutants results in increased abundance of [Ozone co-treated with the compound]] which results in decreased expression of FGFR4 mRNA (PMID 34911549)
- [Air Pollutants results in increased abundance of [Ozone co-treated with the compound]] which results in increased expression of FGG mRNA (PMID 34911549)
- [Air Pollutants results in increased abundance of [Ozone co-treated with the compound]] which results in increased expression of FGL1 mRNA (PMID 34911549)
- [Air Pollutants results in increased abundance of the compound] which results in increased expression of FGL2 mRNA (PMID 34911549)
- [Air Pollutants results in increased abundance of the compound] which results in increased expression of FGR mRNA (PMID 34911549)
- [Air Pollutants results in increased abundance of [Ozone co-treated with the compound]] which results in decreased expression of FHL1 mRNA (PMID 34911549)
- [Air Pollutants results in increased abundance of [Ozone co-treated with the compound]] which results in increased expression of FHL3 mRNA (PMID 34911549)
- [Air Pollutants results in increased abundance of [Ozone co-treated with the compound]] which results in decreased expression of FHOD1 mRNA (PMID 34911549)
- [Air Pollutants results in increased abundance of [Ozone co-treated with the compound]] which results in decreased expression of FIBIN mRNA (PMID 34911549)
- [Air Pollutants results in increased abundance of [Ozone co-treated with the compound]] which results in increased expression of FIGNL1 mRNA (PMID 34911549)
- [Air Pollutants results in increased abundance of [Ozone co-treated with the compound]] which results in increased expression of FKBP11 mRNA (PMID 34911549)
- [Air Pollutants results in increased abundance of [Ozone co-treated with the compound]] which results in increased expression of FKBP5 mRNA (PMID 34911549)
- [Air Pollutants results in increased abundance of the compound] which results in increased expression of FKBP5 mRNA (PMID 34911549)
- [Air Pollutants results in increased abundance of [Ozone co-treated with the compound]] which results in increased expression of FLACC1 mRNA (PMID 34911549)
- [Air Pollutants results in increased abundance of [Ozone co-treated with the compound]] which results in decreased expression of FLCN mRNA (PMID 34911549)
- [Air Pollutants results in increased abundance of [Ozone co-treated with the compound]] which results in decreased expression of FLI1 mRNA (PMID 34911549)
- [Air Pollutants results in increased abundance of [Ozone co-treated with the compound]] which results in decreased expression of FLRT2 mRNA (PMID 34911549)
- [Air Pollutants results in increased abundance of [Ozone co-treated with the compound]] which results in decreased expression of FLT1 mRNA (PMID 34911549)
- [Air Pollutants results in increased abundance of [Ozone co-treated with the compound]] which results in decreased expression of FLT3 mRNA (PMID 34911549)
- [Air Pollutants results in increased abundance of [Ozone co-treated with the compound]] which results in decreased expression of FLT4 mRNA (PMID 34911549)
- [Air Pollutants results in increased abundance of [Ozone co-treated with the compound]] which results in increased expression of FMN1 mRNA (PMID 34911549)
- [Air Pollutants results in increased abundance of [Ozone co-treated with the compound]] which results in decreased expression of FMNL2 mRNA (PMID 34911549)
- [Air Pollutants results in increased abundance of [Ozone co-treated with the compound]] which results in decreased expression of FMNL3 mRNA (PMID 34911549)
- [Air Pollutants results in increased abundance of [Ozone co-treated with the compound]] which results in decreased expression of FMO1 mRNA (PMID 34911549)
- [Air Pollutants results in increased abundance of [Ozone co-treated with the compound]] which results in decreased expression of FMO2 mRNA (PMID 34911549)
- [Air Pollutants results in increased abundance of [Ozone co-treated with the compound]] which results in increased expression of FN1 mRNA (PMID 34911549)
- [Bleomycin co-treated with the compound] results in increased expression of FN1 protein (PMID 31302203)
- the compound promotes the reaction [Bleomycin results in increased expression of FN1 mRNA] (PMID 25071917)
- [Air Pollutants results in increased abundance of [Ozone co-treated with the compound]] which results in decreased expression of FNBP4 mRNA (PMID 34911549)
- [Air Pollutants results in increased abundance of [Ozone co-treated with the compound]] which results in decreased expression of FNDC1 mRNA (PMID 34911549)
- [Air Pollutants results in increased abundance of [Ozone co-treated with the compound]] which results in increased expression of FOSL1 mRNA (PMID 34911549)
- [Air Pollutants results in increased abundance of [Ozone co-treated with the compound]] which results in increased expression of FOXA2 mRNA (PMID 34911549)
- [the compound results in increased abundance of Particulate Matter] which results in decreased expression of FOXC2 mRNA (PMID 37981204)
- [Air Pollutants results in increased abundance of [Ozone co-treated with the compound]] which results in decreased expression of FOXF1 mRNA (PMID 34911549)
- [Air Pollutants results in increased abundance of [Ozone co-treated with the compound]] which results in increased expression of FOXJ1 mRNA (PMID 34911549)
- [Air Pollutants results in increased abundance of [Ozone co-treated with the compound]] which results in decreased expression of FOXK1 mRNA (PMID 34911549)
- [Air Pollutants results in increased abundance of [Ozone co-treated with the compound]] which results in increased expression of FOXM1 mRNA (PMID 34911549)
- [Air Pollutants results in increased abundance of [Ozone co-treated with the compound]] which results in increased expression of FOXN4 mRNA (PMID 34911549)
- [Air Pollutants results in increased abundance of [Ozone co-treated with the compound]] which results in decreased expression of FOXO1 mRNA (PMID 34911549)
- [Air Pollutants results in increased abundance of [Ozone co-treated with the compound]] which results in decreased expression of FOXO3 mRNA (PMID 34911549)
- [Air Pollutants results in increased abundance of [Ozone co-treated with the compound]] which results in decreased expression of FOXO4 mRNA (PMID 34911549)
- [Air Pollutants results in increased abundance of [Ozone co-treated with the compound]] which results in increased expression of FOXQ1 mRNA (PMID 34911549)
- [Air Pollutants results in increased abundance of [Ozone co-treated with the compound]] which results in decreased expression of FPR1 mRNA (PMID 34911549)
- [Air Pollutants results in increased abundance of the compound] which results in increased expression of FPR1 mRNA (PMID 34911549)
- [Air Pollutants results in increased abundance of the compound] which results in increased expression of FPR2 mRNA (PMID 34911549)
- [Air Pollutants results in increased abundance of [Ozone co-treated with the compound]] which results in increased expression of FRA10AC1 mRNA (PMID 34911549)
- [Air Pollutants results in increased abundance of [Ozone co-treated with the compound]] which results in decreased expression of FRAS1 mRNA (PMID 34911549)
- [Air Pollutants results in increased abundance of [Ozone co-treated with the compound]] which results in increased expression of FRAT2 mRNA (PMID 34911549)
- [Air Pollutants results in increased abundance of [Ozone co-treated with the compound]] which results in decreased expression of FREM2 mRNA (PMID 34911549)
- [Air Pollutants results in increased abundance of [Ozone co-treated with the compound]] which results in increased expression of FRK mRNA (PMID 34911549)
- [Air Pollutants results in increased abundance of [Ozone co-treated with the compound]] which results in decreased expression of FRMD6 mRNA (PMID 34911549)
- [Air Pollutants results in increased abundance of [Ozone co-treated with the compound]] which results in decreased expression of FRYL mRNA (PMID 34911549)
- [Air Pollutants results in increased abundance of [Ozone co-treated with the compound]] which results in increased expression of FUCA2 mRNA (PMID 34911549)
- [Air Pollutants results in increased abundance of [Ozone co-treated with the compound]] which results in increased expression of FUOM mRNA (PMID 34911549)
- [Air Pollutants results in increased abundance of [Ozone co-treated with the compound]] which results in increased expression of FUT2 mRNA (PMID 34911549)
- [Air Pollutants results in increased abundance of [Ozone co-treated with the compound]] which results in increased expression of FXN mRNA (PMID 34911549)
- [Air Pollutants results in increased abundance of [Ozone co-treated with the compound]] which results in increased expression of FXYD3 mRNA (PMID 34911549)
- [Air Pollutants results in increased abundance of [Ozone co-treated with the compound]] which results in decreased expression of FYB1 mRNA (PMID 34911549)
- [Air Pollutants results in increased abundance of the compound] which results in increased expression of FYCO1 mRNA (PMID 34911549)
- [Air Pollutants results in increased abundance of [Ozone co-treated with the compound]] which results in decreased expression of FYN mRNA (PMID 34911549)
- [Air Pollutants results in increased abundance of [Ozone co-treated with the compound]] which results in decreased expression of FZD4 mRNA (PMID 34911549)
- [Air Pollutants results in increased abundance of [Ozone co-treated with the compound]] which results in decreased expression of G0S2 mRNA (PMID 34911549)
- [Air Pollutants results in increased abundance of [Ozone co-treated with the compound]] which results in increased expression of G2E3 mRNA (PMID 34911549)
- [Air Pollutants results in increased abundance of the compound] which results in increased expression of G6PDX mRNA (PMID 34911549)
- [Air Pollutants results in increased abundance of [Ozone co-treated with the compound]] which results in decreased expression of GABARAPL1 mRNA (PMID 34911549)
- [Air Pollutants results in increased abundance of [Ozone co-treated with the compound]] which results in decreased expression of GABBR1 mRNA (PMID 34911549)
- [Air Pollutants results in increased abundance of [Ozone co-treated with the compound]] which results in decreased expression of GABRE mRNA (PMID 34911549)
- [Air Pollutants results in increased abundance of [Ozone co-treated with the compound]] which results in increased expression of GABRP mRNA (PMID 34911549)
- [Air Pollutants results in increased abundance of [Ozone co-treated with the compound]] which results in increased expression of GADD45G mRNA (PMID 34911549)
- [Air Pollutants results in increased abundance of [Ozone co-treated with the compound]] which results in increased expression of GALC mRNA (PMID 34911549)
- [Air Pollutants results in increased abundance of [Ozone co-treated with the compound]] which results in increased expression of GALE mRNA (PMID 34911549)
- [Air Pollutants results in increased abundance of [Ozone co-treated with the compound]] which results in increased expression of GALNS mRNA (PMID 34911549)
- [Air Pollutants results in increased abundance of [Ozone co-treated with the compound]] which results in decreased expression of GALNT10 mRNA (PMID 34911549)
- [Air Pollutants results in increased abundance of [Ozone co-treated with the compound]] which results in increased expression of GALNT12 mRNA (PMID 34911549)
- [Air Pollutants results in increased abundance of [Ozone co-treated with the compound]] which results in decreased expression of GALNT13 mRNA (PMID 34911549)
- [Air Pollutants results in increased abundance of [Ozone co-treated with the compound]] which results in decreased expression of GALNT15 mRNA (PMID 34911549)
- [Air Pollutants results in increased abundance of [Ozone co-treated with the compound]] which results in decreased expression of GALNT18 mRNA (PMID 34911549)
- [Air Pollutants results in increased abundance of [Ozone co-treated with the compound]] which results in increased expression of GALNT3 mRNA (PMID 34911549)
- [Air Pollutants results in increased abundance of [Ozone co-treated with the compound]] which results in increased expression of GAPDH mRNA (PMID 34911549)

Compound: Soot (MeSH D053260)
